ENG (endoglin)
Homo sapiens, PhosphoSitePlus regulatory sites

Protein type: Membrane protein, integral; Motility/polarity/chemotaxis; Receptor, misc.
UniProt: P17813

Modified sites with a known effect (6):
- Y612 phosphorylation: LLTAALWyIYSHTRS | function: receptor internalization, induced; protein degradation; intracellular localization | process: cell motility, induced; cell growth, induced | note: 1)ALK1, TBRII, ENG degradation  2) induces endothelial capillary sprouting and stability, EC functions during angiogenesis | PMID 25070888
- Y614 phosphorylation: TAALWYIySHTRSPS | function: receptor internalization, induced; protein degradation; intracellular localization | process: cell motility, induced; cell growth, induced | note: 1)ALK1, TBRII, ENG degradation  2) induces endothelial capillary sprouting and stability, EC functions during angiogenesis | PMID 25070888
- S634 phosphorylation: VAVAAPAsSESSSTN | function: phosphorylation | note: required for threonine phosphorylation of ENG | PMID 16785228
- S635 phosphorylation: AVAAPASsESSSTNH | function: phosphorylation | note: required for threonine phosphorylation of ENG | PMID 16785228
- S646 phosphorylation: STNHSIGsTQSTPCS | process: cell motility, altered | note: regulates TGF-beta signaling via  ALK1/Smad1/5/8 pathway | PMID 20042635
- T650 phosphorylation: SIGSTQStPCSTSSM | function: receptor internalization, induced; molecular association, regulation; phosphorylation | process: signaling pathway regulation | protein binding: ARRB2 (induced) | note: TGF-beta-induced ITGB1 phosphorylation, integrin signaling and internalization | PMID 22940691
